MNXR200460: reaction in the MetaNetX namespace

Reaction: UDP + alpha-D-Glc-(1->2)-alpha-L-Rha-(1->3)-alpha-L-Rha-(1->3)-beta-L-Rha-(1->4)-alpha-D-Glc-PP-Und + H(+) = UDP-alpha-D-glucose + alpha-L-Rha-(1->3)-alpha-L-Rha-(1->3)-beta-L-Rha-(1->4)-alpha-D-Glc-PP-Und
Mass and charge balanced.
Compounds:
- UDP (MNXM1102128; chebi:58223), C9H11N2O12P2, charge -3, SMILES O=C1C=CN([C@@H]2O[C@H](COP(=O)([O-])OP(=O)([O-])[O-])[C@@H](O)[C@H]2O)C(=O)N1
- alpha-D-Glc-(1->2)-alpha-L-Rha-(1->3)-alpha-L-Rha-(1->3)-beta-L-Rha-(1->4)-alpha-D-Glc-PP-Und (MNXM1560105; metacycM:CPD-26537), C85H140O29P2, charge -2, SMILES C/C=C(/C)CC/C=C(/C)CC/C=C(/C)CC/C=C(/C)CC/C=C(/C)CC/C=C(/C)CC/C=C(/C)CC/C=C(/C)CC/C=C(\C)CC/C=C(\C)CC/C=C(\C)COP(=O)([O-])OP(=O)([O-])O[C@H]1O[C@H](CO)[C@@H](O[C@H]2O[C@@H](C)[C@H](O)[C@@H](O[C@@H]3O[C@@H](C)[C@H](O)[C@@H](O[C@@H]4O[C@@H](C)[C@H](O)[C@@H](O)[C@H]4O[C@H]4O[C@H](CO)[C@@H](O)[C@H](O)[C@H]4O)[C@H]3O)[C@H]2O)[C@H](O)[C@H]1O
- H(+) (MNXM1; mnx:PROTON), H, charge 1, SMILES [H+]
- UDP-alpha-D-glucose (MNXM1364019; chebi:58885), C15H22N2O17P2, charge -2, SMILES O=C1C=CN([C@@H]2O[C@H](COP(=O)([O-])OP(=O)([O-])O[C@H]3O[C@H](CO)[C@@H](O)[C@H](O)[C@H]3O)[C@@H](O)[C@H]2O)C(=O)N1
- alpha-L-Rha-(1->3)-alpha-L-Rha-(1->3)-beta-L-Rha-(1->4)-alpha-D-Glc-PP-Und (MNXM1560104; metacycM:CPD-26536), C79H130O24P2, charge -2, SMILES C/C=C(/C)CC/C=C(/C)CC/C=C(/C)CC/C=C(/C)CC/C=C(/C)CC/C=C(/C)CC/C=C(/C)CC/C=C(/C)CC/C=C(\C)CC/C=C(\C)CC/C=C(\C)COP(=O)([O-])OP(=O)([O-])O[C@H]1O[C@H](CO)[C@@H](O[C@H]2O[C@@H](C)[C@H](O)[C@@H](O[C@@H]3O[C@@H](C)[C@H](O)[C@@H](O[C@@H]4O[C@@H](C)[C@H](O)[C@@H](O)[C@H]4O)[C@H]3O)[C@H]2O)[C@H](O)[C@H]1O
EC numbers: 2.4.1

The same reaction in each source database:
- MetaCyc RXN-23997: UDP-alpha-D-glucose + alpha-L-Rha-(1->3)-alpha-L-Rha-(1->3)-beta-L-Rha-(1->4)-alpha-D-Glc-PP-Und => alpha-D-Glc-(1->2)-alpha-L-Rha-(1->3)-alpha-L-Rha-(1->3)-beta-L-Rha-(1->4)-alpha-D-Glc-PP-Und + UDP + H+
